GTF3C4 (general transcription factor IIIC, polypeptide 4, 90kDa)
Signalling relations curated in SPIKE. Organism: Homo sapiens.

Member of: TFIIIC (complex)
Downstream: GTF3C4 activates (+) H3 by acetylation, acting on H3C7 [Allis 2007, PMID 18022353]